Immune checkpoint inhibitors in ovarian cancer: where do we stand?
Immune checkpoint inhibitors in ovarian cancer: where do we stand?. Alexandra Leary, et al. Ther Adv Med Oncol. 2021;13:17588359211039899. PMC8377306, F1

Proposed immune-stimulatory properties of certain cytotoxic agents (a) capable of inducing an immunogenic cell death, such as anthracyclines or (b) with immunogenic activity, such as PARP (Poly(ADP-ribose) polymerase) inhibitors: PARP inhibition results in (a) accumulation of cytosolic double strand DNA, which (b) activates cytosolic DNA sensor cyclic GMP-AMP (guanosine monophosphate-adenosine monophosphate) synthetase (cGAS) and (c) the stimulator of interferon genes (STING) pathway. This upregulates (d) type I interferons and pro-inflammatory cytokines. This in turn results in (e) increased antigen presenting capacity of dendritic cells (DCs) and CD8+ mediated anti-tumor immune response.
